Curated chemical-gene interactions, Comparative Toxicogenomics Database
Organism: Oryctolagus cuniculus

The compound analog results in decreased activity of protein:
- ACE (PMID 21782455)

Compound: Chalcones (MeSH D047188)
